MNXR132426: non-specific serine/threonine protein kinase

Reaction: CD98 + ATP = CD98 phosphorylated + ADP
Not balanced or not checked.
Compounds:
- CD98 (MNXM167398; sabiorkM:29578)
- ATP (MNXM3; chebi:30616), C10H12N5O13P3, charge -4, SMILES NC1=NC=NC2=C1N=CN2[C@@H]1O[C@H](COP(=O)([O-])OP(=O)([O-])OP(=O)([O-])[O-])[C@@H](O)[C@H]1O
- CD98 phosphorylated (MNXM167399; sabiorkM:29577)
- ADP (MNXM40333; chebi:456216), C10H12N5O10P2, charge -3, SMILES NC1=NC=NC2=C1N=CN2[C@@H]1O[C@H](COP(=O)([O-])OP(=O)([O-])[O-])[C@@H](O)[C@H]1O
EC numbers: 2.7.11.1 (non-specific serine/threonine protein kinase)

The same reaction in each source database:
- SABIO-RK 13883: ATP + CD98 = ADP + CD98 phosphorylated
